Reaction: Acyl-Phosphates + H2O = Carboxylates + phosphate
Not balanced or not checked.
Compounds:
- Acyl-Phosphates (MNXM491065; seedM:cpd22306), CO5P*, charge -2, SMILES [*]C(=O)OP(=O)([O-])[O-]
- H2O (WATER; mnx:WATER), H2O, charge 0, SMILES [H]O[H]
- Carboxylates (MNXM496984; seedM:cpd26675), CHO2*, charge 0, SMILES [*]C(=O)O[H]
- phosphate (MNXM9; chebi:43474), HO4P, charge -2, SMILES [H]OP(=O)([O-])[O-]

The same reaction in each source database:
- ModelSEED: H2O + Acyl-Phosphates = Phosphate + H+ + Carboxylates

Names: Ho 1-3; 1,3-diphosphoglycerate phosphatase; ACYLPHOSPHATASE-RXN.c; GP 1-3; acetic phosphatase; acetylphosphatase; acylphosphatase; acylphosphate phosphohydrolase
EC numbers: 3.6.1.7 (acylphosphatase)
Source identifiers: ModelSEED rxn19069
MetaNetX MNXR175262
